# Zur regulon

Organism: Acinetobacter baumannii ATCC 17978
Source: CollecTF

Repressed targets (1):
- A1S_0146: site CATGTTATAATATAACAAA at NC_009085.1:169894-169912, EMSA, GFP Promoter Fusion, PSSM site search, PMID 23236280

Regulator gene: A3M333
